Organism: Homo sapiens
EC: 5.4.2.2

Reactions catalysed
Glucose 6-phosphate <=> α-D-glucose-1-phosphate

Function
This enzyme participates in both the breakdown and synthesis of glucose.

Enzyme or complex: phosphoglucomutase (Phosphoglucomutase-1, PGM1, UniProt P36871)